Regulator of chromosome condensation (gene RCC1, UniProt P18754, HMDBP08535, locus 1p36.1); also called Cell cycle regulatory protein, Chromosome condensation protein 1

Organism: Homo sapiens
Location: Nucleus; Cytoplasm
General function: Involved in histone binding
Specific function: Guanine-nucleotide releasing factor that promotes the exchange of Ran-bound GDP by GTP. Involved in the regulation of onset of chromosome condensation in the S phase. Binds both to the nucleosomes and double-stranded DNA. RCC1-Ran complex (together with other proteins) acts as a component of a signal transmission pathway that detects unreplicated DNA. Plays a key role in nucleo- cytoplasmic transport, mitosis and nuclear-envelope assembly
Domains: RCC1 (PF00415)

Associated metabolites:
Guanosine triphosphate

References:
PMID 15489334, PMID 18669648, PMID 15302935, PMID 17081983, PMID 18187866, PMID 16964243, PMID 17287340, PMID 16820410, PMID 3678831, PMID 1769659, PMID 2236072, PMID 1944575, PMID 17435751, PMID 18762580, PMID 20668449, PMID 9510255